Organism: Lophium arboricola (Zalerion arboricola)

Sub-pathway: L-proline from L-glutamate 5-semialdehyde
Step 1 of 1: Pyrroline-5-carboxylate reductase, gene P5CR, UniProt Q12740, EC 1.5.1.2
  L-proline + NADP(+) = (S)-1-pyrroline-5-carboxylate + NADPH + 2 H(+) [RHEA:14109]
  L-proline + NAD(+) = (S)-1-pyrroline-5-carboxylate + NADH + 2 H(+) [RHEA:14105]

Pathway: L-proline biosynthesis (amino-acid biosynthesis) in Lophium arboricola (Zalerion arboricola).
